Reaction: H2O + L-Asparagine + O2 <-> NH3 + H2O2 + 2-Oxosuccinamate (SABIO-RK)

Agkistrodon rhodostoma: L-amino-acid oxidase (EC 1.4.3.2).
  - H2O + O2 + L-Asparagine => H2O2 + NH3 + 2-Oxosuccinamate; rate law Michaelis-Menten; pH 8.5, 25 °C; kcat/Km(L-Asparagine) 528 M^-1 s^-1, concentration(unknown compound) 0.002 to 0.007 mg/ml, Km(L-Asparagine) 0.0025 M, kcat 1.32 s^-1
Bungarus fasciatus: L-amino-acid oxidase (EC 1.4.3.2), A8QL52. Source: Purification, characterization and biological activities of the L-amino acid oxidase from Bungarus fasciatus snake venom (PMID 19393676).
  - L-Asparagine + O2 + H2O => NH3 + 2-Oxosuccinamate + H2O2; tissue venom; cofactor FAD; rate law Michaelis-Menten; pH 8.5, 25 °C; kcat 84.08 s^-1, Km(L-Asparagine) 0.01907 M, concentration(unknown compound) 0.004 to 0.02 mg/ml, kcat/Km(L-Asparagine) 4410 M^-1 s^-1
Naja kaouthia: L-amino-acid oxidase (EC 1.4.3.2), P0C2D4. Source: Purification and properties of the L-amino acid oxidase from monocellate cobra (Naja naja kaouthia) venom (PMID 1612186).
  - O2 + L-Asparagine + H2O => 2-Oxosuccinamate + NH3 + H2O2; tissue venom; rate law Michaelis-Menten; pH 8.5, 25 °C; kcat/Km(L-Asparagine) 154.4 M^-1 s^-1, concentration(unknown compound) 0.0024 mg/ml, Km(L-Asparagine) 0.01159 M, kcat 1.79 s^-1
Ophiophagus hannah: L-amino-acid oxidase (EC 1.4.3.2).
  - H2O + O2 + L-Asparagine => 2-Oxosuccinamate + NH3 + H2O2; rate law Michaelis-Menten; pH 8.5, 25 °C; concentration(unknown compound) 0.005 mg/ml, Km(L-Asparagine) 0.0222 M, kcat/Km(L-Asparagine) 1730 M^-1 s^-1, kcat 38.4 s^-1